Rxfp1 (MGI:MGI:2682211)
GO-CAM causal activity model. Organism: Mus musculus.

Annotated activities:
- Rxfp1 has G protein-coupled receptor activity [PMID 11809971]
- Rxfp1 has hormone binding [PMID 11809971]
- Rxfp1 acts causally upstream of or within adenylate cyclase-modulating G protein-coupled receptor signaling pathway (occurs in myofibroblast cell) [PMID 19073841]
- Rxfp1 acts causally upstream of or within parturition [PMID 15256493]
- Rxfp1 acts causally upstream of or within cell differentiation (results in acquisition of features of myofibroblast cell) [PMID 19073841]
- Rxfp1 acts causally upstream of or within nipple morphogenesis [PMID 15256493]
- Rxfp1 acts causally upstream of or within lung connective tissue development (results in development of lung connective tissue) [PMID 15256493]
- Rxfp1 acts causally upstream of or within adenylate cyclase-modulating G protein-coupled receptor signaling pathway [PMID 11809971]
- Rxfp1 acts causally upstream of or within extracellular matrix organization (occurs in bronchiole) [PMID 15256493]